Tbc1d32 (MGI:MGI:2442827)
GO-CAM causal activity model. Organism: Mus musculus.

Annotated activities:
- Tbc1d32 acts causally upstream of or within heart development [PMID 25807483]
- Tbc1d32 acts causally upstream of or within camera-type eye development [PMID 20159594]
- Tbc1d32 acts causally upstream of or within neural tube development [PMID 20159594]
- Tbc1d32 acts causally upstream of or within axoneme assembly [PMID 20159594]
- Tbc1d32 acts causally upstream of or within determination of left/right symmetry [PMID 25807483]
- Tbc1d32 acts causally upstream of or within kidney development [PMID 27002738]
- Tbc1d32 acts causally upstream of or within cilium assembly [PMID 29487109]
- Tbc1d32 acts causally upstream of or within roof of mouth development [PMID 28817564]
- Tbc1d32 acts causally upstream of or within protein localization to cilium (primary input Gli2) [PMID 20159594]
- Tbc1d32 acts causally upstream of or within smoothened signaling pathway [PMID 20159594]
- Tbc1d32 acts causally upstream of or within retinal pigment epithelium development [PMID 20159594]
- Tbc1d32 acts causally upstream of or within neural tube patterning [PMID 29487109]
- Tbc1d32 acts causally upstream of or within smoothened signaling pathway (part of dorsal/ventral neural tube patterning) [PMID 20159594]
- Tbc1d32 acts causally upstream of or within lens development in camera-type eye [PMID 20159594]
- Tbc1d32 acts causally upstream of or within non-motile cilium assembly (occurs in neural tube) [PMID 20159594]
- Tbc1d32 acts causally upstream of or within embryonic digit morphogenesis [PMID 20159594]
- Tbc1d32 acts causally upstream of or within retina development in camera-type eye [PMID 20159594]
- Tbc1d32 has protein binding; input Cdk20 [PMID 20159594]
Other statements:
- Tbc1d32 has no recorded location [GO_REF:0000015]